Pathway figure: Canonical and non-canonical Wnt signaling pathways
Paper: Making sense of Wnt signaling—linking hair cell regeneration to development. Lina Jansson, et al. Front Cell Neurosci. 2015;9:66. PMC4356074, F3
Candidate Homo sapiens genes, from OCR of the figure and alias matching: RHOA, APC, GSK3B

Caption: Canonical and non-canonical Wnt signaling pathways. The Wnt pathway can be classified broadly as canonical and non-canonical. Both pathways are activated by a Wnt ligand to the Frizzled receptor. The active canonical pathway is mediated by β-catenin, which translocates into the nucleus and it acts as a co-activator of the TCF/LEF transcription factor, leading to the upregulation of Wnt target genes. The two major non-canonical pathways are Wnt/calcium and Planar Cell Polarity (PCP) pathways. In the Wnt/calcium pathway, Wnt binding to Frizzled activates Dvl, which stimulates calcium release from the endoplasmic reticulum, activating calcium-binding proteins including protein kinase C (PKC) and calmodulin-dependent kinase II (CamKII), and in turn, the transcription factor NFAT. The Wnt/calcium pathway has been shown to regulate cell movement and axis formation during embryogenesis. The Wnt/PCP pathway is mediated by the GTPases RhoA and Ras, which, via the activation of the RhoA-Rho-associated kinase (ROCK) axis or JNK, can exert effects on the cytoskeleton.
